Reaction: L-glutamine + ATP + L-Glutamyl-tRNA(Glu) + H2O = ADP + L-glutamate + L-Glutaminyl-tRNA(Gln) + phosphate
Not balanced or not checked.
Compounds:
- L-glutamine (MNXM37; chebi:58359), C5H10N2O3, charge 0, SMILES NC(=O)CC[C@H]([NH3+])C(=O)[O-]
- ATP (MNXM3; chebi:30616), C10H12N5O13P3, charge -4, SMILES NC1=NC=NC2=C1N=CN2[C@@H]1O[C@H](COP(=O)([O-])OP(=O)([O-])OP(=O)([O-])[O-])[C@@H](O)[C@H]1O
- L-Glutamyl-tRNA(Glu) (MNXM731032; biggM:glutrna), C15H19N6O6*, charge 0, SMILES [*]CC1OC(N2C=NC3=C2N=CN=C3N)C(OC(=O)C([NH3+])CCC(=O)[O-])C1O
- H2O (WATER; mnx:WATER), H2O, charge 0, SMILES [H]O[H]
- ADP (MNXM40333; chebi:456216), C10H12N5O10P2, charge -3, SMILES NC1=NC=NC2=C1N=CN2[C@@H]1O[C@H](COP(=O)([O-])OP(=O)([O-])[O-])[C@@H](O)[C@H]1O
- L-glutamate (MNXM741173; chebi:29985), C5H8NO4, charge -1, SMILES [NH3+][C@@H](CCC(=O)[O-])C(=O)[O-]
- L-Glutaminyl-tRNA(Gln) (MNXM741205; biggM:glntrna), C15H21N7O5*, charge 1, SMILES [*]CC1OC(N2C=NC3=C2N=CN=C3N)C(OC(=O)C([NH3+])CCC(N)=O)C1O
- phosphate (MNXM9; chebi:43474), HO4P, charge -2, SMILES [H]OP(=O)([O-])[O-]

The same reaction in each source database:
- BiGG: ADP C10H12N5O10P2 + L-Glutaminyl-tRNA(Gln) + L-Glutamate + H+ + Phosphate = ATP C10H12N5O13P3 + L-Glutamine + L-Glutamyl-tRNA(Glu) + H2O H2O

Names: Glu-tRNAGln-dependent amidotransferase

Source identifiers: BiGG GLNTRA
MetaNetX MNXR157794
